GMP biosynthesis in Bordetella petrii (strain ATCC BAA-461 / DSM 12804 / CCUG 43448 / CIP 107267 / Se-1111R)

Class: Purine metabolism

Sub-pathway: GMP from XMP (L-Gln route)
Step 1 of 1: GMP synthase [glutamine-hydrolyzing], gene guaA (Bpet2085), UniProt A9IKK0, EC 6.3.5.2
  XMP + L-glutamine + ATP + H2O = GMP + L-glutamate + AMP + diphosphate + 2 H(+) [RHEA:11680]
  Function: Catalyzes the synthesis of GMP from XMP.
  Evidence for the pathway: by sequence model
